AGXT: pathway-derived functional interactions
Reactome functional interaction network. Organism: Homo sapiens.

AGXT is acted on by [expression control] SP1.
AGXT is functionally linked, without direction, to [same complex, shared input] PEX10, PEX12, PEX13, PEX14, PEX2, PEX5.